Relations of Homo sapiens IKBKG in INOH, through Pathway Commons
Pathway Commons derived these pairs by rule from the database's reactions. Any PMIDs belong to those reactions, and may not test the pair. Where INOH names a whole class, such as kinases, every member is listed, tested or not.

IKBKG changes the state of AKT1 [PMID 13678960, 15996891, 16303314, 30296409]; AKT2 [PMID 13678960, 15996891, 16303314]; AKT3 [PMID 13678960, 15996891, 16303314].
IKBKG controls phosphorylation of AKT1 [PMID 15996891, 16303314]; AKT2 [PMID 15996891, 16303314]; AKT3 [PMID 15996891, 16303314].